MNXR171494: reaction in the MetaNetX namespace

Reaction: 2-heptyl-3-hydroxy-4(1H)-quinolone + O2 = H(+) + CO + N-octanoylanthranilate
Mass and charge balanced.
Compounds:
- 2-heptyl-3-hydroxy-4(1H)-quinolone (MNXM14242; chebi:29472), C16H21NO2, charge 0, SMILES CCCCCCCC1=C(O)C(=O)C2=C(C=CC=C2)N1
- O2 (MNXM735438; chebi:15379), O2, charge 0, SMILES O=O
- H(+) (MNXM1; mnx:PROTON), H, charge 1, SMILES [H+]
- CO (MNXM726637; chebi:17245), CO, charge 0, SMILES [C-]#[O+]
- N-octanoylanthranilate (MNXM747303; chebi:143722), C15H20NO3, charge -1, SMILES CCCCCCCC(=O)NC1=CC=CC=C1C(=O)[O-]

The same reaction in each source database:
- Rhea 60352: 2-heptyl-3-hydroxy-4(1H)-quinolone + O2 = N-octanoylanthranilate + CO + H(+)
